# COQ6
Organism: Homo sapiens
Identifier: Q9Y2Z9
Protein name: Ubiquinone biosynthesis monooxygenase COQ6, mitochondrial

Regulation collected from pathway and interaction resources:
Binding partners, no direction known: ARSL [HPRD, SPIKE; PMID 16169070]; ZBTB16 [HPRD, SPIKE; PMID 16169070]

Intercellular roles and location: intracellular